GBP2 modulates innate and adaptive immune responses by regulating macrophage polarization and T cell function
From mechanisms to therapies: the multifaceted roles of guanylate-binding protein 2 in immunity, cancer, and beyond. Wenqi Cui, et al. Front Immunol. 2025;16(NA). PMC12571816, F5

GBP2 modulates innate and adaptive immune responses by regulating macrophage polarization and T cell function. (A) GBP2 promotes macrophage polarization toward the pro-inflammatory M1 phenotype through activation of the Notch1 signaling pathway and stimulates the production of pro-inflammatory cytokines, including TNF-α and C-C motif chemokine ligand 2 (CCL2); (B) In naïve CD4+ T cells, low T cell receptor (TCR) affinity and signaling induce GBP2 expression, which promotes T follicular helper (Tfh) cell differentiation while suppressing T helper 1 (Th1) differentiation; (C) GBP2 enhances CD8+ T cell migration. Antigen recognition triggers GBP2 upregulation, which further facilitates IFN-γ-induced antigen presentation

Possible Homo sapiens genes, matched automatically to the figure's text: CD4, GBP2, NOTCH1, CCL2
